Drug: Triptorelin acetate
KEGG drug D08649
Also called: Decapeptyl (TN)

[Properties]
* Formula: C64H82N18O13. C2H4O2
* Exact mass: 1370.6520
* Mol weight: 1371.50

[Efficacy]
* Antineoplastic, Gonadotropin-releasing hormone receptor agonist

[Targets]
* GNRHR

[Pathways of the targets]
* Neuroactive ligand-receptor interaction (hsa04080)
* GnRH signaling pathway (hsa04912)

[Interactions]
* Drug interaction

[Class]
* Hormonal agent
* DG01494  Gonadotropin-releasing hormone receptor agonist

[Classification]
* Anatomical Therapeutic Chemical (ATC) classification > L ANTINEOPLASTIC AND IMMUNOMODULATING AGENTS > L02 ENDOCRINE THERAPY > L02A HORMONES AND RELATED AGENTS > L02AE Gonadotropin releasing hormone analogues > L02AE04 Triptorelin
* Drug groups > Hormonal agent > DG01494  Gonadotropin-releasing hormone receptor agonist > DG00732  Triptorelin
* Target-based classification of drugs > G Protein-coupled receptors > Rhodopsin family > Gonadotropin-releasing hormone > GNRHR

[Comment]
* ATC code: L02AE04
* Chemical structure group: DG00732
* Product (DG00732): D06248<US>

[Cross-references]
* CAS: 140194-24-7
* PubChem: 96025332
* LigandBox: D08649
